# UDP-2,4-diacetamido-2,4,6-trideoxy-beta-L-idose <=> UDP-2,4-diacetamido-2,4,6-trideoxy-beta-L-gulose
KEGG reaction R12563

Equation:
UDP-2,4-diacetamido-2,4,6-trideoxy-beta-L-idose <=> UDP-2,4-diacetamido-2,4,6-trideoxy-beta-L-gulose

Compounds:
UDP-2,4-diacetamido-2,4,6-trideoxy-beta-L-idose (C22252, C19H30N4O16P2)
UDP-2,4-diacetamido-2,4,6-trideoxy-beta-L-gulose (C22253, C19H30N4O16P2)

Substrate-product pairs:
UDP-2,4-diacetamido-2,4,6-trideoxy-beta-L-idose / UDP-2,4-diacetamido-2,4,6-trideoxy-beta-L-gulose (RC00290)

Pathways:
Biosynthesis of various nucleotide sugars (map00541)
Metabolic pathways (map01100)
Biosynthesis of nucleotide sugars (map01250)

Modules:
CMP-8eLeg5Ac7Ac biosynthesis, UDP-GlcNAc => CMP-8eLeg5Ac7Ac (M01008)

Enzymes:
(EC 5.1.3.-)

Orthologs:
UDP-2,4-diacetamido-2,4,6-trideoxy-beta-L-idose 2-epimerase (elg3, K24282)

Comment:
2-epimerase
